Multi-dimensional anticancer mechanism of curcumin (CUR: curcumin; CUR I: demethoxycurcumin; CUR II: bisdemethoxycurcumin; ↑, ↓ and ✕ mean upregulation, downregulation, and pathway blockade, respectively
Active Targeting Strategies for Improving the Bioavailability of Curcumin: A Systematic Review. Yun-Shan Wei, et al. Foods. 2025 Oct;14(19). PMC12523965, F1

Schematic diagram of the multi-dimensional anticancer mechanism of curcumin (CUR: curcumin; CUR I: demethoxycurcumin; CUR II: bisdemethoxycurcumin; ↑, ↓ and ✕ mean upregulation, downregulation, and pathway blockade, respectively.)
